# Chromosomal passenger complex
Organism: Caenorhabditis elegans
Complex Portal accession: CPX-3461
Also called: Aurora kinase complex; Aurora B kinase complex; CPC; ABI

Serine/threonine kinase complex which ensures chromosome bi-orientation on the mitotic spindle during metaphase by phosphorylating multiple kinetochore components. It destabilizes monopolar attachments by phosphorylating key proteins at the kinetophore. The opposing Chromosomal Passenger complex and gsp-1 (Q27497) activities ensure that chromosomes achieve a bipolar attachment to the spindle. Monopolar attachments do not produce tension across sister kinetochores (and the complex may act by sensing this absence of tension). The Chromosome passenger complex is conserved from yeast to man and is an essential regulator of diverse aspects of mitosis that ensure faithful chromosome segregation. The complex undergoes changes in its localization throughout mitosis: in early mitosis it presumably localizes to chromosome arms while later in metaphase it is found at the centromere. At anaphase onset it re-localizes to mitotic spindle microtubules accumulating in the midbody in late anaphase where it promotes spindle disassembly and cytokinesis. It also plays a role in contractile ring formation and regulation of abscission in cytokinesis. air-2 (O01427), bir-1 (G5EFA2), and icp-1 (G5EE37) require csc-1 (O45952) to localize to meiotic chromatin, mitotic chromosomes and the spindle mid zone in meiosis and mitosis. In turn, bir-1 (G5EFA2), csc-1 (O45952) and icp-1 (G5EE37) localization to chromosomes is mutually interdependent.

Properties: The interaction between bir-1 (G5EFA2) and csc-1 (O45952) required bound Zn(2+).

Gene Ontology: microtubule cytoskeleton (GO:0015630); mitotic cytokinesis (GO:0000281); mitotic cell cycle (GO:0000278); mitotic spindle midzone assembly (GO:0051256); positive regulation of mitotic cell cycle spindle assembly checkpoint (GO:0090267); positive regulation of mitotic sister chromatid separation (GO:1901970); protein serine/threonine kinase activity (GO:0004674); microtubule binding (GO:0008017); kinetochore binding (GO:0043515); chromosome passenger complex (GO:0032133)

Components:
- zinc(2+) (CHEBI:29105)
- icp-1 (UniProt G5EE37)
- bir-1 (Chromosomal passenger complex protein bir-1, UniProt G5EFA2)
- air-2 (Aurora/IPL1-related protein kinase 2, UniProt O01427)
- csc-1 (Chromosome segregation and cytokinesis defective protein 1, UniProt O45952)

EC: 2.7.11.1
Evidence: biological system reconstruction evidence based on inference from background scientific knowledge used in manual assertion (ECO:0005547)
References: PMID 12707312